Curated chemical-gene interactions, Comparative Toxicogenomics Database
Organism: Rattus norvegicus

Interactions in context:
- the compound binds to and results in increased activity of OPRM1 protein (PMID 19800397)
- the compound inhibits the reaction [Enkephalin, Ala(2)-MePhe(4)-Gly(5)- binds to OPRM1 protein] (PMID 15857143, 19800397)

Compound: 14-methoxymetopon (MeSH C081949)
